RPA1: innate immunity interactions
Curated in InnateDB. Organism: Homo sapiens.

- Complex of 4 interactors (physical association). anti bait coimmunoprecipitation, lymphoblastoid cell line, PMID 25135477